cki1
Schizosaccharomyces pombe, Gene Ontology annotations (PomBase)

Regulator gene: SPBC1347.06c, serine/threonine protein kinase (CK1 family) Cki1

Targets (2):
- its3 (SPAC19G12.14), 1-phosphatidylinositol-4-phosphate 5-kinase: target of protein serine/threonine kinase activity, direct assay, PMID 9873063
- cki1 (SPBC1347.06c), serine/threonine protein kinase (CK1 family) Cki1: target of protein tyrosine kinase activity, direct assay, PMID 7803855
